MNXR106192: Resistance-Nodulation-Cell Division (RND)

Reaction: hydrogencarbonate (MNXM1094693) [side 1] + prostaglandin F2alpha (MNXM1364070) [side 2] + S-glutathionyl-ethacrynic-acid (MNXM162248) [side 1] = hydrogencarbonate (MNXM1094693) [side 2] + prostaglandin F2alpha (MNXM1364070) [side 1] + S-glutathionyl-ethacrynic-acid (MNXM162248) [side 2]
Mass and charge balanced. Transport between compartments.
Compounds:
- hydrogencarbonate (MNXM1094693; chebi:17544), CHO3, charge -1, SMILES [H]OC(=O)[O-]
- prostaglandin F2alpha (MNXM1364070; chebi:57404), C20H33O5, charge -1, SMILES CCCCC[C@H](O)/C=C/[C@@H]1[C@@H](C/C=C\CCCC(=O)[O-])[C@@H](O)C[C@H]1O
- S-glutathionyl-ethacrynic-acid (MNXM162248; biggM:HC02201), C23H27Cl2N3O9S, charge 0, SMILES C=C(CC)C(=O)C1=C(Cl)C(Cl)=C(OCC(=O)SC[C@H](NC(=O)CC[C@H](N)C(=O)O)C(=O)NCC(=O)O)C=C1
EC numbers: 2.A.60.1.5

The same reaction in each source database:
- BiGG r2295 (Resistance-Nodulation-Cell Division (RND)): Bicarbonate [extracellular] + Prostaglandin F2alpha [cytosol] + S-glutathionyl-ethacrynic-acid [extracellular] = Bicarbonate [cytosol] + Prostaglandin F2alpha [extracellular] + S-glutathionyl-ethacrynic-acid [cytosol]
